MNXR104752: reaction in the MetaNetX namespace

Reaction: alpha,alpha-trehalose + mycolate + Methoxy mycolate (2 cyclopropanated rings) = Trehalose dimycolate (alpha mycolate + methoxymycolate) + 2 H2O
Not balanced or not checked.
Compounds:
- alpha,alpha-trehalose (MNXM1364185; chebi:16551), C12H22O11, charge 0, SMILES OC[C@H]1O[C@H](O[C@H]2O[C@H](CO)[C@@H](O)[C@H](O)[C@H]2O)[C@H](O)[C@@H](O)[C@@H]1O
- mycolate (MNXM62714; chebi:25436)
- Methoxy mycolate (2 cyclopropanated rings) (MNXM7522; biggM:mmycolate)
- Trehalose dimycolate (alpha mycolate + methoxymycolate) (MNXM7825; biggM:tdm1)
- H2O (WATER; mnx:WATER), H2O, charge 0, SMILES [H]O[H]

The same reaction in each source database:
- BiGG TDMS1: 2 H2O H2O + Trehalose dimycolate (alpha mycolate + methoxymycolate) = 2 H+ + Trehalose + Mycolate  (2 cyclopropanated rings) + Methoxy mycolate (2 cyclopropanated rings)
